Pan-Sigma Receptor Modulator RC-106 Induces Terminal Unfolded Protein Response In In Vitro Pancreatic Cancer Model
Pan-Sigma Receptor Modulator RC-106 Induces Terminal Unfolded Protein Response In In Vitro Pancreatic Cancer Model. Michela Cortesi, et al. Int J Mol Sci. 2020 Dec;21(23):9012. PMC7734580, F7

Model depicting how Sigma receptor inhibition may induce cell death in cancer cells. (a) Cancer cells have to deal with a large load of unfolded proteins due to unfavorable microenvironmental conditions. Unfolded proteins are removed by proteasome degradation. Accumulation of unfolded proteins in the ER also induces main UPR sensor activation (PERK, IRE1a, ATF6). IRE1 splices XBP1 to an active transcription factor that mediates adaptation of the ER to high secretory demand. PERK phoshorylates eIF2a which, in turn, activates ATF4, a transcription factor involved in the antioxidant response. SRs contribute to cell survival thanks to their chaperone function, stabilizing IRE1a and regulating Ca2+ homeostasis through the stabilization of the IP3R3 receptor. (b) SR modulators inhibit IRE1a stabilization, causing high ROS generation, and impair Ca2+ homeostasis, leading to cytochrome C release and apoptosis induction. The inhibition of the pro-survival function of these receptors induces chronic ER stress, causing UPR to shift from an adaptation pathway to a cell death signal (terminal UPR). The activation of the terminal UPR induces apoptosis mediated by the activation of the transcription factor CHOP, leading to cancer cell death.
